S-adenosyl-L-methionine biosynthesis in Paraburkholderia phytofirmans (strain DSM 17436 / LMG 22146 / PsJN) (Burkholderia phytofirmans)

Class: Amino-acid biosynthesis

Sub-pathway: S-adenosyl-L-methionine from L-methionine
Step 1 of 1: S-adenosylmethionine synthase, gene metK (Bphyt_0351), UniProt B2T1P7, EC 2.5.1.6
  L-methionine + ATP + H2O = S-adenosyl-L-methionine + phosphate + diphosphate [RHEA:21080]
  Cofactors: Mg(2+), K(+)
  Location: Cytoplasm
  Function: Catalyzes the formation of S-adenosylmethionine (AdoMet) from methionine and ATP. The overall synthetic reaction is composed of two sequential steps, AdoMet formation and the subsequent tripolyphosphate hydrolysis which occurs prior to release of AdoMet from the enzyme.
  Evidence for the pathway: by sequence model
